Superoxide dismutase [Mn] (sodA, PA4468); also called MnSOD

Organism: Pseudomonas aeruginosa PAO1
General function: Involved in superoxide dismutase activity
Specific function: Destroys radicals which are normally produced within the cells and which are toxic to biological systems

Metabolites:
Hydrogen ion; Hydrogen peroxide; Oxygen; superoxide; Superoxide anion

Gene Ontology:
Function: antioxidant activity; binding; cation binding; ion binding; metal ion binding; superoxide dismutase activity
Process: cellular metabolic process; metabolic process; oxidation reduction; oxygen and reactive oxygen species metabolic process; superoxide metabolic process